RPL24 (ribosomal protein L24)
Signalling relations curated in SPIKE. Organism: Homo sapiens.

Member of: Ribosomal proteins (family); 60S ribosomal complex (complex)
Interacts with: NDRG1 (Y2H) [PMID 17145710]; OTX2 (IP) [PMID 16713569]; CNBP (Y2H) [PMID 17145710]; MAP3K1 (Y2H) [PMID 14743216, 17145710]; LYAR (IP) [PMID 17353931]; PAK2 (Y2H) [PMID 17145710]; MCC (Y2H) [PMID 17145710]; TRAF6 (Y2H) [PMID 17145710]; MAP3K14 (Y2H) [PMID 14743216, 17145710]; NELFCD (IP) [PMID 17353931]; GRB2 (Y2H) [PMID 17145710]; MAGEB2 (Y2H) [PMID 17145710, 17353931]; LSM8 (Y2H) [PMID 17145710]; PA2G4 (Y2H) [PMID 17145710]; HLA-B (Y2H) [PMID 17145710]